Organism: Escherichia coli K-12 MG1655
Source: RegulonDB 14.5
Location: 3305971-3318289, reverse strand
Promoter sequences: the transcription start is the capital letter

Genes in order:
1. metY (b3171): tRNA-initiator Met(CAU)
2. rimP (b3170): ribosome maturation factor RimP
3. nusA (b3169): transcription termination/antitermination protein NusA
4. infB (b3168): translation initiation factor IF-2|translation initiation factor IF-2β|translation initiation factor IF-2β'
5. rbfA (b3167): 30S ribosome binding factor
6. truB (b3166): tRNA pseudouridine55 synthase
7. rpsO (b3165): 30S ribosomal subunit protein S15
8. pnp (b3164): polynucleotide phosphorylase
9. nlpI (b3163): lipoprotein NlpI
10. yrbN (b4685): uncharacterized protein YrbN
11. deaD (b3162): ATP-dependent RNA helicase DeaD

Transcription units:
- deaD. Weak evidence, PMID 31964733.
- nlpI. Weak evidence, PMID 31964733.
- yrbN, deaD, from promoter yrbNp1 (sigma70), start -153 from yrbN, sequence cggttgccaacaacgttcataactttgttgagcaccgatacgcattgttggaattatcgcTcctgggccaggaccaagatg. Strong evidence, PMID 32414857, 40415472.
- infB, from promoter infBp (sigma70), start -13 from infB, sequence actgattatggctgcccgtaatatttgctggttcggtgacgaagcgtaataaactgtagcAggaaggaacagcatgacaga; ends at a mapped terminator. Strong evidence, PMID 30916329.
- nusA, infB, from promoter nusAp (sigma70), start -76 from nusA, sequence cgttatcaaagcggtagacggtgaaatgatcacagttaccgtcgaaggtaaagatgaagtGttcgcgctgagtaatatcca; ends at a mapped terminator. Strong evidence, PMID 30916329.
- yrbN, deaD, from promoter yrbNp2 (sigma70), start -765 from yrbN, sequence taaccgatgacgaacgcgcacagcttttatatgagcgcggagtgttgtatgatagtctcgGtctgagggcattagcgcgta. Strong evidence, PMID 32414857, 40415472.
- metY, rimP, nusA, infB, rbfA, truB, rpsO, pnp, from promoter metYp1 (sigma70), start -8 from metY, sequence cggtacaccaaatcccagcagtatttgcattttttacccaaaacgagtagaatttgccacGtttcaggcgcggggtggagc; activated by Fis; ends at a mapped terminator. Strong evidence, PMID 2849753, 2990900.
- pnp, from promoter pnpp (sigma70), start -158 from pnp, sequence gagtggccccttttttcaagctgacggcagcaattcactggaaactaatgtattgttgctAtgaatgatcttccgttgcag; activated by RpsA; repressed by Pnp; ends at a mapped terminator. Strong evidence, PMID 3007765.
- rpsO, pnp, from promoter rpsOp, start -102 from rpsO, sequence aatacccggcgtaatgttaaccgtcttgcgataacaggtcgctacgagtagaatactgccGcttaacgtcgcgtaaattgt; repressed by ppGpp; ends at a mapped terminator. Weak evidence, PMID 3007765.
- rpsO, from promoter rpsOp, start -102 from rpsO, sequence aatacccggcgtaatgttaaccgtcttgcgataacaggtcgctacgagtagaatactgccGcttaacgtcgcgtaaattgt; activated by RpsA; repressed by ppGpp, RpsO; ends at a mapped terminator. Weak evidence, PMID 3007765.
- metY, from promoter metYp2 (sigma70), start -86 from metY, sequence cattcacatgattagcaataaacgttgacaaaatgtggcgtggatcactataatgcctgcAgattttacgtcccgtctcgg; repressed by ArgR-L-arginine, CRP-cyclic-AMP; ends at a mapped terminator. Strong evidence, PMID 6364142.
- rimP, nusA, infB, from promoter rimPp (sigma70), start -169 from rimP, sequence ttcaaatccggcccccgcaaccactttcccttagagtcctttttcaaatatactgtgaagActtcggccttcgtagtggga; ends at a mapped terminator. Strong evidence, PMID 2481042, 2085545.
- metY, rimP, nusA, infB, from promoter metYp1 (sigma70), start -8 from metY, sequence cggtacaccaaatcccagcagtatttgcattttttacccaaaacgagtagaatttgccacGtttcaggcgcggggtggagc; activated by Fis; ends at a mapped terminator. Strong evidence, PMID 2481042.
- metY, rimP, nusA, infB, rbfA, truB, rpsO, pnp, from promoter metYp2 (sigma70), start -86 from metY, sequence cattcacatgattagcaataaacgttgacaaaatgtggcgtggatcactataatgcctgcAgattttacgtcccgtctcgg; repressed by ArgR-L-arginine, CRP-cyclic-AMP; ends at a mapped terminator. Strong evidence, PMID 2849753, 2990900.
- metY, from promoter metYp1 (sigma70), start -8 from metY, sequence cggtacaccaaatcccagcagtatttgcattttttacccaaaacgagtagaatttgccacGtttcaggcgcggggtggagc; activated by Fis; ends at a mapped terminator. Strong evidence, PMID 2843439, 6364142.
- pnp, nlpI, yrbN, deaD. Unrated evidence, PMID 40415472.

Operon: metY-yhbC-nusA-infB-rbfA-truB-rpsO-pnp
